RHEA:69220: a (Z)-glucosinolate + H2O = a (Z)-N-(sulfonatooxy)alkanimidothioate + D-glucose + H(+)

Left side:
- a (Z)-glucosinolate [(Z)-glucosinolate(1−)]: CHEBI:183098; formula C7H11NO9S2R, charge -1; SMILES */C(=N/OS(=O)(=O)[O-])S[C@@H]1O[C@H](CO)[C@@H](O)[C@H](O)[C@H]1O
- H2O [water]: CHEBI:15377; formula H2O, charge 0; SMILES O
Right side:
- a (Z)-N-(sulfonatooxy)alkanimidothioate [(Z)-N-(sulfonatooxy)alkanimidothioate]: CHEBI:183089; formula CNO4S2R, charge -2; SMILES */C([S-])=N/OS(=O)(=O)[O-]
- D-glucose [D-glucopyranose]: CHEBI:4167; formula C6H12O6, charge 0; SMILES OC[C@H]1OC(O)[C@H](O)[C@@H](O)[C@@H]1O
- H(+) [hydron]: CHEBI:15378; formula H, charge 1; SMILES [H+]
Reaction SMILES (left to right): */C(=N/OS(=O)(=O)[O-])S[C@@H]1O[C@H](CO)[C@@H](O)[C@H](O)[C@H]1O.[H]O[H]>>*/C([S-])=N/OS(=O)(=O)[O-].OC[C@H]1OC(O)[C@H](O)[C@@H](O)[C@@H]1O.[H+]
Status: approved, chemically balanced.
Cross-references: MetaCyc RXN-8134
General form of 5 reaction(s):
- a (Z)-alkenyl glucosinolate + H2O = a (Z)-N-(sulfonatooxy)alkenimidothioate + D-glucose + H(+) (RHEA:69224)
- (Z)-3-hydroxypropyl glucosinolate + H2O = (Z)-3-hydroxypropyl-N-(sulfonatooxy)methanimidothioate + D-glucose + H(+) (RHEA:69232)
- glucoraphanin + H2O = (Z)-4-methylsufinylbutyl-N-(sulfonatooxy)methanimidothioate + D-glucose + H(+) (RHEA:69240)
- (Z)-glucotropeolin + H2O = (Z)-phenyl-N-(sulfonatooxy)methanimidothioate + D-glucose + H(+) (RHEA:69304)
- glucoerucin + H2O = (Z)-4-methylsulfanylbutyl-N-(sulfonatooxy)methanimidothioate + D-glucose (RHEA:69320)

Literature: PMID:21783213, PMID:11752388, PMID:18987211, PMID:19224919
